# Flupentixol decanoate
KEGG drug D07976
Also called: Fluanxol depot (TN)

Properties
* Formula: C33H43F3N2O2S
* Exact mass: 588.2997
* Mol weight: 588.77

Efficacy
* Antipsychotic, Neuroleptic, Dopamine receptor antagonist

Targets
* DRD1
* DRD2

Pathways of the targets
* Neuroactive ligand-receptor interaction (hsa04080)
* Dopaminergic synapse (hsa04728)

Interactions
* Drug interaction

Class
* Neuropsychiatric agent
* DG01478  Dopamine antagonist

Classification
* Anatomical Therapeutic Chemical (ATC) classification > N NERVOUS SYSTEM > N05 PSYCHOLEPTICS > N05A ANTIPSYCHOTICS > N05AF Thioxanthene derivatives > N05AF01 Flupentixol
* Drug groups > Neuropsychiatric agent > DG01478  Dopamine antagonist > DG00893  Flupentixol
* Target-based classification of drugs > G Protein-coupled receptors > Rhodopsin family > Dopamine > DRD1
* Target-based classification of drugs > G Protein-coupled receptors > Rhodopsin family > Dopamine > DRD2

Comment
* Thioxanthene derivative
* ATC code: N05AF01
* Chemical structure group: DG00893

Cross-references
* CAS: 30909-51-4
* PubChem: 96024671
* LigandBox: D07976
* J-GLOBAL: J287.409A
